One subsystem of OptFlux repository model iNJ661m, a genome-scale metabolic model of Mycobacterium tuberculosis H37Rv: 5 reactions and 4 genes.

1. 4 carboxymuconolactone decarboxylase, EC 4.1.1.44
   2-Carboxy-2-5-dihydro-5-oxofuran-2-acetate → 5-Oxo-4-5-dihydrofuran-2-acetate + CO2 + H  (cytoplasm)
   Genes: Rv0771

2. Ech hydrogenase no electron transport
   2 ferredoxin-oxidized-24Fe-4S + H2 ⇌ 2 ferredoxin-reduced-24Fe-4S + 2 H  (cytoplasm)

3. carboxylic acid dissociation
   CO2 + H2O ⇌ carbonic-acid  (cytoplasm)
   Genes: Rv3273 or canB [Rv3588c]

4. HCO3 equilibration reaction, EC 4.2.1.1
   CO2 + H2O ⇌ H + Bicarbonate  (cytoplasm)
   Genes: Rv3273 or canB [Rv3588c]

5. inorganic diphosphatase, EC 3.6.1.1
   H2O + Diphosphate → H + 2 Phosphate  (cytoplasm)
   Genes: ppa [Rv3628]

Genes: Rv0771, Rv3273, canB, ppa

Subsystem: Miscellaneous